Canonical pathways and phenotypic interpretation derived from the microarray analysis
Cell Cycle Status of CD34+ Hemopoietic Stem Cells Determines Lentiviral Integration in Actively Transcribed and Development-related Genes. Eleni Papanikolaou, et al. Mol Ther. 2015 Apr;23(4):683-696. PMC4395775, F4

Canonical pathways and phenotypic interpretation derived from the microarray analysis. Canonical pathways in (a) thymine-treated untransduced cells, (b) transduced cells, and (c) thymine-treated and transduced cells. Ingenuity Pathway Analysis Software checks which genes in the dataset meet the criteria for generating canonical pathways, i.e., idealized or generalized pathways that represent common properties of a particular signaling module or pathway based on the literature, and accordingly categorizes the genes in specific canonical pathways. Each pathway is shown as a single “node” colored proportionally to the Fisher's exact test P value, where brighter red is more significant. Note that treatment with thymine focuses on the cell cycle regulation of the affected cells, while transduction largerly implicates immune system responses. However, the combination of both treatments, i.e., vector transduction and thymine treatment greatly reduce the immune system effects. (d) Phenotypic interpretation of the microarrays analysis.
